Automatic matches of the figure's words to Homo sapiens gene names (unchecked): NPY, POMC, MC3R, AGRP
Automatic matches of the figure's words to Mus musculus gene names (unchecked): Npy, Pomc, Mc3r, Agrp, gs, Gs, ac

Caption: An example of autocrine and paracrine interactions between NPY neuron (blue) and POMC neuron (green) in the ARC and their downstream effector neuron (i.e., neuron in PVN; beige). NPY secreted by NPY neuron can trigger Gisignaling pathway to inhibit Ca2+ channel activity and activate GIRK current via its receptors (Y1R, Y2R, and Y5R) in both autocrine and paracrine manners, thereby inhibiting the release of neurotransmitters. While AgRP and α-MSH secreted by NPY neuron and POMC neuron, respectively, act as antagonist and agonist of MC3R. The activation of MC3R can reduce food intake via the feeding circuit in the hypothalamus.
Paper: GPCRs in Autocrine and Paracrine Regulations. Lap Hang Tse, et al. Front Endocrinol (Lausanne). 2019;10:428. PMC6639758, F3
Pathway figure: An example of autocrine and paracrine interactions between NPY neuron (blue) and POMC neuron (green) in the ARC and their downstream effector neuron (i.e., neuron in PVN; beige)
